# carnosine N-methyltransferase
KEGG ortholog K19787
Symbol: CARNMT1
EC: 2.1.1.22

[Reactions catalysed]
- S-Adenosyl-L-methionine + Carnosine <=> S-Adenosyl-L-homocysteine + beta-Alanyl-N(pi)-methyl-L-histidine (R02144)

[Pathways]
- Histidine metabolism (map00340)
- Metabolic pathways (map01100)

[Functional classification]
- Enzymes > 2. Transferases > 2.1  Transferring one-carbon groups > 2.1.1  Methyltransferases > 2.1.1.22  carnosine N-methyltransferase

[Genes in model organisms]
- Homo sapiens (human): CARNMT1
- Mus musculus (house mouse): Carnmt1
- Drosophila melanogaster (fruit fly): CG11596
- Caenorhabditis elegans (nematode): Y48E1C.2
- Saccharomyces cerevisiae (budding yeast): YNL092W
- Arabidopsis thaliana (thale cress): AT2G32160, AT2G32170
- Rattus norvegicus (rat): Carnmt1
- Danio rerio (zebrafish): carnmt1
- Schizosaccharomyces pombe (fission yeast): SPOM_SPBC1778.07
- Oryza sativa japonica (Japanese rice): 4339287

[Cross-references]
- GO: 0030735

[References]
- Drozak J et al. UPF0586 Protein C9orf41 Homolog Is Anserine-producing Methyltransferase. J Biol Chem 290:17190-205 (2015) doi:10.1074/jbc.M115.640037
